Causal activity model. Organism: Danio rerio.

1. activity of cfap298 [mutant phenotype: PMID 31916933]
   is causally upstream of or within central canal development [mutant phenotype: PMID 31916933]
2. activity of dnaaf1 [mutant phenotype: PMID 31916933]
   is causally upstream of or within central canal development [mutant phenotype: PMID 31916933]
3. activity of foxj1a [mutant phenotype: PMID 31916933]
   is causally upstream of or within central canal development [mutant phenotype: PMID 31916933]
4. activity of ift54 [mutant phenotype: PMID 31916933]
   is causally upstream of or within central canal development [mutant phenotype: PMID 31916933]

Gene products: cfap298, dnaaf1, foxj1a, ift54

Model: ZDB-PUB-200110-11